Pathway figure: Model of Fe(II) oxidation in A
Paper: Extending the models for iron and sulfur oxidation in the extreme Acidophile Acidithiobacillus ferrooxidans. Raquel Quatrini, et al. BMC Genomics. 2009;10:394-394. PMC2754497, F1

Caption: Model of Fe(II) oxidation in A. ferrooxidans ATCC 23270. The flow of electrons is shown from the oxidation of Fe+2 by Cyc2 to reduce oxygen via the aa3 complex (downhill pathway) or to reduce NAD+ via bc1/quinone pool/NADH complex (uphill pathway). The downhill pathway can consume protons entering via the ATPase complex helping to drive ATP synthesis or via the bc1/quinone pool/NADH complex that drives the flow of electrons in the uphill pathway. The switch point between the downhill and uphill flow is suggested to be at the level of rusticyanin (Rus). Abbreviations used can be found in the text.
